MNXR149815: acetyl-phosphate ammonia:thioredoxin disulfide oxidoreductase (glycine-forming)

Reaction: H(+) (MNXM1) + glycine (MNXM29) + Thioredoxin (MNXM741334) + phosphate (MNXM9) = acetyl phosphate (MNXM280) + Thioredoxin disulfide (MNXM729077) + NH4(+) (MNXM729302) + H2O (WATER)
Mass and charge balanced.
Compounds:
- H(+) (MNXM1; mnx:PROTON), H, charge 1, SMILES [H+]
- glycine (MNXM29; chebi:57305), C2H5NO2, charge 0, SMILES [NH3+]CC(=O)[O-]
- Thioredoxin (MNXM741334; keggC:C00342), C10H14N4O4S2*4, charge 0, SMILES [*]N[C@@H](CS)C(=O)N[C@@H]([*])C(=O)N[C@@H]([*])C(=O)N[C@@H](CS)C([*])=O
- phosphate (MNXM9; chebi:43474), HO4P, charge -2, SMILES [H]OP(=O)([O-])[O-]
- acetyl phosphate (MNXM280; chebi:22191), C2H3O5P, charge -2, SMILES CC(=O)OP(=O)([O-])[O-]
- Thioredoxin disulfide (MNXM729077; keggC:C00343), C10H12N4O4S2*4, charge 0, SMILES [*]N[C@H]1CSSC[C@@H](C([*])=O)NC(=O)[C@H]([*])NC(=O)[C@H]([*])NC1=O
- NH4(+) (MNXM729302; chebi:28938), H4N, charge 1, SMILES [H][N+]([H])([H])[H]
- H2O (WATER; mnx:WATER), H2O, charge 0, SMILES [H]O[H]
EC numbers: 1.21.4.2 (glycine reductase)

The same reaction in each source database:
- KEGG R07226 (acetyl-phosphate ammonia:thioredoxin disulfide oxidoreductase (glycine-forming)): Acetyl phosphate + Ammonia + Thioredoxin disulfide + H2O <=> Glycine + Orthophosphate + Thioredoxin
